# conserved hypothetical protein (PA5135); also called yibQ

Organism: Pseudomonas aeruginosa PAO1
Location: Unknown
General function: carbohydrate metabolic process
Specific function: catalytic activity, hydrolase activity, acting on carbon-nitrogen (but not peptide) bonds

## Gene Ontology
Function: catalytic activity; hydrolase activity, acting on carbon-nitrogen (but not peptide) bonds
Process: carbohydrate metabolic process